LldR regulon
Burkholderia mallei ATCC 23344, RegPrecise 3

Biological process: Lactate utilization
Effector: L-lactate
Regulator family: GntR/Others
Regulator locus tag: BMAA1432
Regulog: LldR - Burkholderia
Regulator type: Transcription factor
Regulation mode: repressor
Size: 5 genes in 2 operons
Method: comparative genomics reconstruction; positions are relative to the first gene's start codon

Regulated operons:
- lldR. Site: AGTTGGTCTGACCACGC at -277 (score 4.3). Genes: lldR (BMAA1432): Lactate-responsive regulator LldR, GntR family.
- lldE-lldF-lldG-lldP. Site: GCGTGGTCAGACCAACT at -141 (score 4). Genes: lldE (BMAA1431): L-lactate dehydrogenase, Fe-S oxidoreductase subunit LldE; lldF (BMAA1430): L-lactate dehydrogenase, Iron-sulfur cluster-binding subunit LldF; lldG (BMAA1429): L-lactate dehydrogenase, subunit LldG; lldP (BMAA1428): L-lactate permease.
